indole-3-pyruvate + L-kynurenine = 4-(2-aminophenyl)-2,4-dioxobutanoate + L-tryptophan
Rhea reaction RHEA:66056

Left side:
- indole-3-pyruvate [3-(indol-3-yl)pyruvate]: CHEBI:17640; formula C11H8NO3, charge -1; SMILES O=C([O-])C(=O)Cc1c[nH]c2ccccc12
- L-kynurenine [L-kynurenine zwitterion]: CHEBI:57959; formula C10H12N2O3, charge 0; SMILES Nc1ccccc1C(=O)C[C@H]([NH3+])C(=O)[O-]
Right side:
- 4-(2-aminophenyl)-2,4-dioxobutanoate: CHEBI:58147; formula C10H8NO4, charge -1; SMILES Nc1ccccc1C(=O)CC(=O)C(=O)[O-]
- L-tryptophan [L-tryptophan zwitterion]: CHEBI:57912; formula C11H12N2O2, charge 0; SMILES [NH3+][C@@H](Cc1c[nH]c2ccccc12)C(=O)[O-]
Reaction SMILES (left to right): O=C([O-])C(=O)CC1=CNC2=C1C=CC=C2.NC1=CC=CC=C1C(=O)C[C@H]([NH3+])C(=O)[O-]>>NC1=C(C(=O)CC(=O)C(=O)[O-])C=CC=C1.[NH3+][C@@H](CC1=CNC2=C1C=CC=C2)C(=O)[O-]
Status: approved, chemically balanced.
Comment: RHEA:66056 part of RHEA:66052

Literature: PMID:18620547, PMID:15556614
